Organism: Schizosaccharomyces japonicus (strain yFS275 / FY16936) (Fission yeast)

Sub-pathway: L-methionine from S-methyl-5-thio-alpha-D-ribose 1-phosphate
Step 1 of 6: Methylthioribose-1-phosphate isomerase, gene mri1, UniProt B6K4Q2, EC 5.3.1.23
  5-(methylsulfanyl)-alpha-D-ribose 1-phosphate = 5-(methylsulfanyl)-D-ribulose 1-phosphate [RHEA:19989]
  Location: Cytoplasm. Nucleus
  Function: Catalyzes the interconversion of methylthioribose-1-phosphate (MTR-1-P) into methylthioribulose-1-phosphate (MTRu-1-P).
  Evidence for the pathway: by sequence model
Step 2 of 6: Methylthioribulose-1-phosphate dehydratase, gene mde1, UniProt B6K0X1, EC 4.2.1.109
  5-(methylsulfanyl)-D-ribulose 1-phosphate = 5-methylsulfanyl-2,3-dioxopentyl phosphate + H2O [RHEA:15549]
  Cofactors: Zn(2+)
  Location: Cytoplasm
  Evidence for the pathway: by sequence model
Step 3 of 6: Enolase-phosphatase E1, gene utr4, UniProt B6JXU1, EC 3.1.3.77
  5-methylsulfanyl-2,3-dioxopentyl phosphate + H2O = 1,2-dihydroxy-5-(methylsulfanyl)pent-1-en-3-one + phosphate [RHEA:21700]
  Cofactors: Mg(2+)
  Location: Cytoplasm. Nucleus
  Function: Bifunctional enzyme that catalyzes the enolization of 2,3-diketo-5-methylthiopentyl-1-phosphate (DK-MTP-1-P) into the intermediate 2-hydroxy-3-keto-5-methylthiopentenyl-1-phosphate (HK-MTPenyl-1-P), which is then dephosphorylated to form the acireductone 1,2-dihydroxy-3-keto-5-methylthiopentene (DHK-MTPene).
  Evidence for the pathway: by sequence model
Step 4 of 6: Enolase-phosphatase E1, gene utr4, UniProt B6JXU1, EC 3.1.3.77
  5-methylsulfanyl-2,3-dioxopentyl phosphate + H2O = 1,2-dihydroxy-5-(methylsulfanyl)pent-1-en-3-one + phosphate [RHEA:21700]
  Cofactors: Mg(2+)
  Location: Cytoplasm. Nucleus
  Function: Bifunctional enzyme that catalyzes the enolization of 2,3-diketo-5-methylthiopentyl-1-phosphate (DK-MTP-1-P) into the intermediate 2-hydroxy-3-keto-5-methylthiopentenyl-1-phosphate (HK-MTPenyl-1-P), which is then dephosphorylated to form the acireductone 1,2-dihydroxy-3-keto-5-methylthiopentene (DHK-MTPene).
  Evidence for the pathway: by sequence model

Pathway: L-methionine biosynthesis via salvage pathway (amino-acid biosynthesis) in Schizosaccharomyces japonicus (strain yFS275 / FY16936) (Fission yeast).
